Data on one enzyme class from the literature (BRENDA) (part 6 of 11)
Reaction: isocitrate + NADP+ = 2-oxoglutarate + CO2 + NADPH + H+
Natural substrates and products in Escherichia coli: isocitrate + NADP+ -> 2-oxoglutarate + NADPH + H+ + CO2 [Ramaley 1973, Seelig 1978, Vasquez 1981, Doyle 2001, Chen 1997]; isocitrate + NADP+ -> 2-oxoglutarate + CO2 + NADPH + H+ [Song 2017]
Substrates and products in Escherichia coli: isopropylmalate + NADP+ -> ? [Doyle 2001]; isocitrate + NADP+ -> 2-oxoglutarate + CO2 + NADPH + H+ [Ogawa 2007, Tsuchiya 2008, Batinic-Haberle 2008, Stokke 2007b]; does not use citrate as substrate [Tsuchiya 2008]; 2-oxoglutarate + NADPH + H+ -> 2-hydroxyglutarate + NADP+ (the reaction is catalyzed by mutant enzymes R153H and R153C) [Song 2017]
Cofactors in Escherichia coli: NADP+ [Tsuchiya 2008, Batinic-Haberle 2008, Song 2017]
Metals and ions in Escherichia coli: Mn2+ (2 mM used in assay conditions) [Song 2017]
Inhibitors (-) in Escherichia coli: phosphoenolpyruvate (allosteric inhibition. Phosphoenolpyruvate enhances the uncompetitive inhibition of isocitrate lyase by increasing isocitrate, which protects isocitrate dehydrogenase from the inhibition, and contributes to the control through the tricarboxylic acid cycle and glyoxylate shunt) [Ogawa 2007]; desferroxamine [Batinic-Haberle 2008]; Diethylenetriaminepentaacetic acid [Batinic-Haberle 2008]; manganese(III) 5,10,15,20-tetrakis(N-methylpyridinium-2-yl)porphyrin (a superoxide dismutase mimic, ICD is inactivated by superoxide, but the inactivated enzyme is replaced by de novo protein synthesis) [Batinic-Haberle 2008]
Ki in Escherichia coli: 0.31 mM for phosphoenolpyruvate (pH 7.1) [Ogawa 2007]
KM in Escherichia coli: 0.029 mM for isocitrate [Ogawa 2007]; Km-values of wild-type and chimeric enzymes [Stokke 2007b]; 0.0392 mM for NADP+ (40°C, pH 8.0) [Stokke 2007b]; 0.0405 mM for isocitrate (40°C, pH 8.0) [Stokke 2007b]; 0.00071 mM for NADPH (mutant enzyme R153H, at pH 7.5 and 25°C) [Song 2017]; 0.00072 mM for NADPH (mutant enzyme R153C, at pH 7.5 and 25°C) [Song 2017]; 0.011 mM for NADP+ (mutant enzyme R153H, at pH 7.5 and 25°C) [Song 2017]; 0.0121 mM for NADP+ (wild type enzyme, at pH 7.5 and 25°C) [Song 2017]; 0.0176 mM for NADP+ (mutant enzyme R153C, at pH 7.5 and 25°C) [Song 2017]; 0.0217 mM for isocitrate (mutant enzyme R153H, at pH 7.5 and 25°C) [Song 2017]; 0.0242 mM for isocitrate (wild type enzyme, at pH 7.5 and 25°C) [Song 2017]; 0.0318 mM for isocitrate (mutant enzyme R153C, at pH 7.5 and 25°C) [Song 2017]; 2.2 mM for 2-oxoglutarate (mutant enzyme R153C, at pH 7.5 and 25°C) [Song 2017]; 3.3 mM for 2-oxoglutarate (mutant enzyme R153H, at pH 7.5 and 25°C) [Song 2017]
kcat in Escherichia coli: turnover numbers of wild-type and chimeric enzymes [Stokke 2007b]; 88.1 s-1 for NADP+ (40°C, pH 8.0) [Stokke 2007b]; 106.4 s-1 for isocitrate (40°C, pH 8.0) [Stokke 2007b]; 0.18 s-1 for isocitrate (mutant enzyme R153H, at pH 7.5 and 25°C) [Song 2017]; 0.3 s-1 for isocitrate (mutant enzyme R153C, at pH 7.5 and 25°C) [Song 2017]; 1 s-1 for 2-oxoglutarate (mutant enzyme R153C, at pH 7.5 and 25°C) [Song 2017]; 1 s-1 for 2-oxoglutarate (mutant enzyme R153H, at pH 7.5 and 25°C) [Song 2017]; 51.8 s-1 for isocitrate (wild type enzyme, at pH 7.5 and 25°C) [Song 2017]
kcat/KM in Escherichia coli: turnover numbers of wild-type and chimeric enzymes [Stokke 2007b]; 2200 mM-1 s-1 for NADP+ (40°C, pH 8.0) [Stokke 2007b]; 2600 mM-1 s-1 for isocitrate (40°C, pH 8.0) [Stokke 2007b]; 0.3 mM-1 s-1 for 2-oxoglutarate (mutant enzyme R153H, at pH 7.5 and 25°C) [Song 2017]; 0.45 mM-1 s-1 for 2-oxoglutarate (mutant enzyme R153C, at pH 7.5 and 25°C) [Song 2017]; 8 mM-1 s-1 for isocitrate (mutant enzyme R153H, at pH 7.5 and 25°C) [Song 2017]; 9 mM-1 s-1 for isocitrate (mutant enzyme R153C, at pH 7.5 and 25°C) [Song 2017]; 2100 mM-1 s-1 for isocitrate (wild type enzyme, at pH 7.5 and 25°C) [Song 2017]
Localisation in Escherichia coli: cytosol [Song 2017]
Variants in Escherichia coli: S113E (affinity for isopropylmalate is 37-fold compared to wild-type) [Doyle 2001]; C201M (higher affinity for NAD+ than for NADP+) [Chen 1997]; C201N (higher affinity for NAD+ than for NADP+) [Chen 1997]; C201V (higher affinity for NAD+ than for NADP+) [Chen 1997]; R153C (the mutation dramatically reduces the catalytic efficiency of the enzyme for isocitrate oxidation, which drops to 1.5% of the wild type enzyme. The mutant acquires a neomorphic ability of producing 2-hydroxyglutarate from 2-oxoglutarate) [Song 2017]; R153H (the mutation dramatically reduces the catalytic efficiency of the enzyme for isocitrate oxidation, which drops to 0.6% of the wild type enzyme. The mutant acquires a neomorphic ability of producing 2-hydroxyglutarate from 2-oxoglutarate) [Song 2017]
Subunits in Escherichia coli: homodimer (2 * 46200, estimated from amino acid sequence) [Tsuchiya 2008]; x * 45000, SDS-PAGE [Song 2017]
Molecular weight in Escherichia coli: 80000 Da (gel filtration) [Ramaley 1973]; 46200 Da (2 * 46200, estimated from amino acid sequence) [Tsuchiya 2008]; 85000 Da (Guinier analysis) [Tsuchiya 2008]; 45800 Da [Stokke 2007b]
pH optimum in Escherichia coli: 8 (assay at) [Stokke 2007b]
Temperature optimum in Escherichia coli: 40 °C (assay at) [Stokke 2007b]; 50 °C [Stokke 2007b]
Thermal stability in Escherichia coli: thermal stability of wild-type and chimeric enzymes [Stokke 2007b]; 50 °C (t1/2: 24.2 min) [Stokke 2007b]
Crystal structure in Escherichia coli: S113E [Doyle 2001]
Cloning in Escherichia coli: expressed in Escherichia coli Rosetta (DE3) cells [Song 2017]
Purification in Escherichia coli: His-tagged enzyme is purified by TALON resin column chromatography, ICDH fused maltose-binding protein is purified by amylose resin chromatography [Tsuchiya 2008]; TALON metal affinity resin column chromatography [Song 2017]
Reaction and mechanism in Mycobacterium tuberculosis: isocitrate + NADP+ = 2-oxoglutarate + CO2 + NADPH + H+ (protonation of the enolate to form product 2-oxoglutarate is the rate-limiting step) [Quartararo 2013]
Natural substrates and products in Mycobacterium tuberculosis: isocitrate + NADP+ -> 2-oxoglutarate + NADPH + H+ + CO2 [Plaut 1963]; isocitrate + NADP+ -> 2-oxoglutarate + CO2 + NADPH + H+ [Quartararo 2013]
Substrates and products in Mycobacterium tuberculosis: DL-isocitrate + NADP+ -> 2-oxoglutarate + CO2 + NADPH [Banerjee 2005]; isocitrate + NADP+ -> 2-oxoglutarate + CO2 + NADPH + H+ [Vinekar 2009]; Mycobacterium tuberculosis ICDH-1 also catalyzes the formation of 2-hydroxyglutarate [Quartararo 2013]
Cofactors in Mycobacterium tuberculosis: NADP+ (natural coenzyme) [Plaut 1963]; NADPH [Plaut 1963]; NAD+ may not replace NADP+ [Banerjee 2005]; NADP+ (required by both isoforms ICD-1 and ICD-2) [Banerjee 2005]; NADP+ [Vinekar 2009, Quartararo 2013]
Metals and ions in Mycobacterium tuberculosis: Mg2+ (both isoforms ICD-1, ICD-2, saturation at 10 mM) [Banerjee 2005]; no acitivty of isoforms with Mn2+ or Ca2+ [Banerjee 2005]; Zn2+ (isoform ICD-1, can replace Mg2+, saturation at 10 mM) [Banerjee 2005]; Mn2+ (required) [Quartararo 2013]
Activators (+) in Mycobacterium tuberculosis: NaCl (isoform ICD-2, increase in activity in up to 200 mM NaCl. Isoform ICD-1, no influence of NaCl. Above 200 mM, NaCl is inhibitory) [Banerjee 2005]
Inhibitors (-) in Mycobacterium tuberculosis: NaCl (isoform ICD-2, increase in activity in up to 200 mM NaCl. Isoform ICD-1, no influence of NaCl. Above 200 mM, NaCl is inhibitory) [Banerjee 2005]; NADPH (isoform ICD-2, competitive inhibition) [Banerjee 2005]; 2-oxoglutarate (noncompetitive versus NADP+) [Quartararo 2013]; malate (noncompetitive versus NADP+ and isocitrate) [Quartararo 2013]; product inhibition patterns for ICDH-1, overview [Quartararo 2013]; NADPH (product inhibition competitive versus NADP+ and noncompetitive versus isocitrate) [Quartararo 2013]
Ki in Mycobacterium tuberculosis: 0.0046 mM for NADPH (isoform ICD-2, pH 7.5, 25°C) [Banerjee 2005]
KM in Mycobacterium tuberculosis: 0.01 mM for DL-isocitrate (isoform ICD-1, presence of Mg2+, pH 7.5, 25°C) [Banerjee 2005]; 0.02 mM for DL-isocitrate (isoform ICD-2, presence of Mg2+, pH 7.5, 25°C) [Banerjee 2005]; 0.022 mM for DL-isocitrate (isoform ICD-1, presence of Zn2+, pH 7.5, 25°C) [Banerjee 2005]; 0.125 mM for NADP+ (isoform ICD-1, presence of Mg2+, pH 7.5, 25°C) [Banerjee 2005]; 19.6 mM for NADP+ (isoform ICD-2, presence of Mg2+, pH 7.5, 25°C) [Banerjee 2005]; steady-state kinetics, kinetic mechanism of ICDH-1, overview [Quartararo 2013]; 0.015 mM for NADP+ (pH 7.5, temperature not specified in the publication, recombinant His-tagged enzyme) [Quartararo 2013]; 0.05 mM for isocitrate (pH 7.5, temperature not specified in the publication, recombinant His-tagged enzyme) [Quartararo 2013]
kcat in Mycobacterium tuberculosis: 1.9 s-1 for DL-isocitrate (isoform ICD-1, presence of Zn2+, pH 7.5, 25°C) [Banerjee 2005]; 3.8 s-1 for DL-isocitrate (isoform ICD-1, presence of Mg2+, pH 7.5, 25°C) [Banerjee 2005]; 4 s-1 for NADP+ (isoform ICD-1, presence of Mg2+, pH 7.5, 25°C) [Banerjee 2005]; 19.6 s-1 for DL-isocitrate (isoform ICD-2, presence of Mg2+, pH 7.5, 25°C) [Banerjee 2005]; 37.4 s-1 for NADP+ (isoform ICD-2, presence of Mg2+, pH 7.5, 25°C) [Banerjee 2005]; 33 s-1 for NADP+ (pH 7.5, temperature not specified in the publication, recombinant His-tagged enzyme) [Quartararo 2013]; 33 s-1 for isocitrate (pH 7.5, temperature not specified in the publication, recombinant His-tagged enzyme) [Quartararo 2013]
Subunits in Mycobacterium tuberculosis: dimer (2 * 49000, isoform ICD-1, 2 * 86000, isoform ICD-2, SDS-PAGE. Besides dimers, isoform ICD-1 forms some tetramer, ICD-2 forms trimer) [Banerjee 2005]; tetramer (4 * 49000, isoform ICD-1, SDS-PAGE. Main form is dimer for isoform ICD-1) [Banerjee 2005]; trimer (and dimer, 3 * 86000, SDS-PAGE and chemical crosslinking, isoform ICD-2) [Banerjee 2005]; dimer (isoform ICD1, X-ray crystallography) [Vinekar 2009]; monomer (isoform ICD2, X-ray crystallography) [Vinekar 2009]; homodimer (each subunit has a Rossmann fold, and a common top domain of interlocking beta sheets) [Quartararo 2013]; three-dimensional structure of Mtb ICDH-1, overview [Quartararo 2013]
Molecular weight in Mycobacterium tuberculosis: 49000 Da (2 * 49000, isoform ICD-1, 2 * 86000, isoform ICD-2, SDS-PAGE. Besides dimers, isoform ICD-1 forms some tetramer, ICD-2 forms trimer) [Banerjee 2005]; 49000 Da (4 * 49000, isoform ICD-1, SDS-PAGE. Main form is dimer for isoform ICD-1) [Banerjee 2005]; 86000 Da (2 * 49000, isoform ICD-1, 2 * 86000, isoform ICD-2, SDS-PAGE. Besides dimers, isoform ICD-1 forms some tetramer, ICD-2 forms trimer) [Banerjee 2005]; 86000 Da (and dimer, 3 * 86000, SDS-PAGE and chemical crosslinking, isoform ICD-2) [Banerjee 2005]; 100000 Da (gel filtration, main peak, isoform ICD-1) [Banerjee 2005]; 180000 Da (gel filtration, isoform ICD-2) [Banerjee 2005]; 200000 Da (gel filtration, isoform ICD-1) [Banerjee 2005]; 320000 Da (gel filtration, isoform ICD-2) [Banerjee 2005]
pH optimum in Mycobacterium tuberculosis: 7.5 (both isoforms ICD-1, ICD-2) [Banerjee 2005]; 7.5 (assay at) [Quartararo 2013]
pH range in Mycobacterium tuberculosis: 5.5 (isoform ICD-1, 30% of maximum activity, isoform ICD-2, 10% of maximum activity) [Banerjee 2005]; 9.5 (isoform ICD-1, 90% of maximum activity, isoform ICD-2, less than 40% of maximum activity) [Banerjee 2005]
Temperature optimum in Mycobacterium tuberculosis: 20-40 °C (isoform ICD-2) [Banerjee 2005]; 40 °C (isoform ICD-1) [Banerjee 2005]
Temperature range in Mycobacterium tuberculosis: 60 °C (isoform ICD-1, 40% residual activity, ICD-2, 5% residual activity) [Banerjee 2005]
Thermal stability in Mycobacterium tuberculosis: 65 °C (30 min, isoform ICD-1, irreversible thermal inactivation, isoform ICD-2, renaturation of inactivated protein by slow cooling till 55°C) [Banerjee 2005]
Crystal structure in Mycobacterium tuberculosis: purified ICDH-1 in complex with NADPH at Mn2+, hanging drop vapor diffusion method, 0.001 ml of protein in 5 mM NADPH, and 5 mM MnCl2 is mixed with 0.001 ml of reservoir solution containing 30% PEG 2000 and 0.1 M Tris-HCl, pH 8.0, room temperature, X-ray diffraction structure determination and analysis at 2.18 A resoltuion [Quartararo 2013]
Cloning in Mycobacterium tuberculosis: gene Rv3339c, expression of N-terminally His6-tagged enzyme [Quartararo 2013]
Purification in Mycobacterium tuberculosis: recombinant N-terminally His6-tagged enzyme by nickel affinity chromatography and gel filtration [Quartararo 2013]
Renaturation in Mycobacterium tuberculosis: isoform ICD-2, renaturation of protein inactivated for 30 min at 65°C by slow cooling till 55°C [Banerjee 2005]
Natural substrates and products in Haloferax volcanii: isocitrate + NADP+ -> 2-oxoglutarate + CO2 + NADPH + H+ [Camacho 1995]
Substrates and products in Haloferax volcanii: DL-isocitrate + NADP+ -> 2-oxoglutarate + CO2 + NADPH [Camacho 2002]; DL-isocitrate + NAD+ -> 2-oxoglutarate + CO2 + NADH (NAD+ is only substrate for mutant R291S/K343D/Y344I/V350A/Y390P) [Rodriguez-Arnedo 2005]; DL-isocitrate + NADP+ -> 2-oxoglutarate + CO2 + NADPH (NAD+ is not substrate for mutant R291S/K343D/Y344I/V350A/Y390P) [Rodriguez-Arnedo 2005]
Cofactors in Haloferax volcanii: NADP+ [Camacho 2002]
Metals and ions in Haloferax volcanii: Mg2+ [Camacho 2002]; KCl (the activity of the enzyme is markedly dependent on the concentration of NaCl or KC1 in the Tris/EDTA/Mg2+ buffer, being maximal in 0.5 M NaCl or KCl. The stimulatory effect of KCl is greater than that of NaCl) [Camacho 1995]; NaCl (the activity of the enzyme is markedly dependent on the concentration of NaCl or KC1 in the Tris/EDTA/Mg2+ buffer, being maximal in 0.5 M NaCl or KCl. The stimulatory effect of KCl is greater than that of NaCl) [Camacho 1995]
KM in Haloferax volcanii: 0.093 mM for NADP+ (recombinant, renatured enzyme, pH 8.0) [Camacho 2002]; 0.105 mM for DL-isocitrate (recombinant, renatured enzyme, pH 8.0) [Camacho 2002]; 0.011 mM for DL-isocitrate (mutant R291S/K343D/Y344I/V350A/Y390P, pH 8.0, 30°C) [Rodriguez-Arnedo 2005]; 0.018 mM for DL-isocitrate (mutant R291S, pH 8.0, 30°C) [Rodriguez-Arnedo 2005]; 0.036 mM for DL-isocitrate (mutant R291S/K343D/Y390P, pH 8.0, 30°C) [Rodriguez-Arnedo 2005]; 0.036 mM for DL-isocitrate (mutant R291S/Y390P, pH 8.0, 30°C) [Rodriguez-Arnedo 2005]; 0.04 mM for DL-isocitrate (mutant R291S/K343D/Y344I/Y390P, pH 8.0, 30°C) [Rodriguez-Arnedo 2005]; 0.101 mM for NADP+ (wild-type, pH 8.0, 30°C) [Rodriguez-Arnedo 2005]; 0.108 mM for DL-isocitrate (wild-type, pH 8.0, 30°C) [Rodriguez-Arnedo 2005]; 0.144 mM for NAD+ (mutant R291S/K343D/Y344I/V350A/Y390P, pH 8.0, 30°C) [Rodriguez-Arnedo 2005]; 0.203 mM for NADP+ (mutant R291S/K343D/Y390P, pH 8.0, 30°C) [Rodriguez-Arnedo 2005]; 0.282 mM for NADP+ (mutant R291S/K343D/Y344I/Y390P, pH 8.0, 30°C) [Rodriguez-Arnedo 2005]; 0.327 mM for NADP+ (mutant R291S/Y390P, pH 8.0, 30°C) [Rodriguez-Arnedo 2005]; 0.35 mM for NADP+ (mutant R291S, pH 8.0, 30°C) [Rodriguez-Arnedo 2005]; 0.11 mM for NADP+ (pH 8.0, 30°C) [Camacho 1995]; 0.13 mM for isocitrate (pH 8.0, 30°C, cofactor: NADP+) [Camacho 1995]
kcat in Haloferax volcanii: 0.0003 s-1 for NADP+ (mutant R291S/K343D/Y344I/Y390P, pH 8.0, 30°C) [Rodriguez-Arnedo 2005]; 0.0005 s-1 for DL-isocitrate (mutant R291S/Y390P, pH 8.0, 30°C) [Rodriguez-Arnedo 2005]; 0.0007 s-1 for NAD+ (mutant R291S/K343D/Y344I/V350A/Y390P, pH 8.0, 30°C) [Rodriguez-Arnedo 2005]; 0.001 s-1 for NADP+ (mutant R291S/Y390P, pH 8.0, 30°C) [Rodriguez-Arnedo 2005]; 0.0013 s-1 for DL-isocitrate (mutant R291S/K343D/Y390P, pH 8.0, 30°C) [Rodriguez-Arnedo 2005]; 0.002 s-1 for DL-isocitrate (mutant R291S, pH 8.0, 30°C) [Rodriguez-Arnedo 2005]; 0.0023 s-1 for DL-isocitrate (wild-type, pH 8.0, 30°C) [Rodriguez-Arnedo 2005]; 0.0024 s-1 for NADP+ (mutant R291S/K343D/Y390P, pH 8.0, 30°C) [Rodriguez-Arnedo 2005]; 0.0025 s-1 for DL-isocitrate (mutant R291S/K343D/Y344I/Y390P, pH 8.0, 30°C) [Rodriguez-Arnedo 2005]; 0.003 s-1 for NADP+ (wild-type, pH 8.0, 30°C) [Rodriguez-Arnedo 2005]; 0.004 s-1 for NADP+ (mutant R291S, pH 8.0, 30°C) [Rodriguez-Arnedo 2005]; 0.005 s-1 for DL-isocitrate (mutant R291S/K343D/Y344I/V350A/Y390P, pH 8.0, 30°C) [Rodriguez-Arnedo 2005]
Specific activity in Haloferax volcanii: 23.7 µmol/min/mg (purified recombinant enzyme) [Camacho 2002]; 40 µmol/min/mg (pH 8.0, 30°C) [Camacho 1995]
Variants in Haloferax volcanii: R291S (involved in coenzyme specificity) [Rodriguez-Arnedo 2005]; R291S/K343D/Y344I/V350A/Y390P (switch in coenzyme specificity from NADP+ to NAD+) [Rodriguez-Arnedo 2005]; R291S/K343D/Y344I/Y390P (involved in coenzyme specificity) [Rodriguez-Arnedo 2005]; R291S/K343D/Y390P (involved in coenzyme specificity) [Rodriguez-Arnedo 2005]; R291S/Y390P (involved in coenzyme specificity) [Rodriguez-Arnedo 2005]
Subunits in Haloferax volcanii: x * 45837, sequence calculation, x * 60000, recombinant, renatured enzyme, SDS-PAGE [Camacho 2002]; dimer (2 * 62000, SDS-PAGE) [Camacho 1995]; dimer (the enzyme is a dimer at high salt concentration. Deactivation due to incubation of the enzyme at low NaCl concentrations is related to irreversible dissociation of the active dimeric species towards a monomer) [Madern 2004]
Molecular weight in Haloferax volcanii: 45837 Da (x * 45837, sequence calculation, x * 60000, recombinant, renatured enzyme, SDS-PAGE) [Camacho 2002]; 60000 Da (x * 45837, sequence calculation, x * 60000, recombinant, renatured enzyme, SDS-PAGE) [Camacho 2002]; 62000 Da (2 * 62000, SDS-PAGE) [Camacho 1995]
pH optimum in Haloferax volcanii: 8 (assay at) [Camacho 2002, Camacho 1995]
Temperature optimum in Haloferax volcanii: 30 °C (assay at) [Camacho 1995]
pI in Haloferax volcanii: 4.9 (calculated) [Camacho 2002]
Thermal stability in Haloferax volcanii: 60 °C (recombinant enzyme, 93% remaining activity after 117 h, in presence of 3 M NaCl) [Camacho 2002]; 80 °C (recombinant enzyme, inactivation within 2.5 min, in presence of 3 M NaCl) [Camacho 2002]; the enzyme is incubated in Tris/EDTA/Mg2+ buffer containing either 0.5 M or 3 M KCl. The thermal stability of the enzyme is substantially reduced at the lower KCl concentration, with concomitant differences in the activation energies for the thermal inactivation process. Omission of Mg2+ from the incubation buffer greatly accelerates the rate of loss of activity, and its presence plus that of 3 M KCl are recommended for storage of the enzyme [Camacho 1995]
Stability in Haloferax volcanii: 3 M NaCl stabilizes the recombinant enzyme [Camacho 2002]; enzyme stability is mainly sensitive to cations and very little or not sensitive to anions. Divalent cations induce a strong shift of the active/inactive transition towards low salt concentration. Deactivation due to incubation of the enzyme at low NaCl concentrations is related to irreversible dissociation of the active dimeric species towards a monomer, which can be described as an extended inactive monomeric species [Madern 2004]; with a residual amount of secondary structure [Madern 2004]
Cloning in Haloferax volcanii: IDCH gene, DNA and amino acid sequence determination by combinated PCR and screening of genomic lambda EMBL3 library, and sequence analysis, overexpression in Escherichia coli BL21(DE3) as insoluble protein in inclusion bodies [Camacho 2002]
Purification in Haloferax volcanii: recombinant solubilized enzyme by ultrafiltration, and DEAE ion exchange chromatography, 6.4fold [Camacho 2002]
Renaturation in Haloferax volcanii: solubilization in presence of 3 M NaCl of recombinant enzyme from inclusion bodies after expression in Escherichia coli [Camacho 2002]
Natural substrates and products in Arabidopsis thaliana: isocitrate + NADP+ -> 2-oxoglutarate + NADPH + H+ + CO2 [Mhamdi 2010]; D-isocitrate + NADP+ -> 2-oxoglutarate + CO2 + NADPH + H+ [Leterrier 2012]; isocitrate + NADP+ <=> 2-oxoglutarate + CO2 + NADPH + H+ [Leterrier 2016, Niazi 2019]
Cofactors in Arabidopsis thaliana: NADP+ [Mhamdi 2010, Leterrier 2012, Leterrier 2016, Niazi 2019]; NADPH [Leterrier 2016]
Metals and ions in Arabidopsis thaliana: Mg2+ (5 mM used in assay conditions) [Niazi 2019]
Inhibitors (-) in Arabidopsis thaliana: 3-morpholinosydnonimine (44% inhibition at 5 mM of leaf and root enzymes) [Leterrier 2012]; GSH (inhibits the leaf enzyme by 40% at 5 mM, but not the root enzyme) [Leterrier 2012]; H2O2 (affects the root enzyme slightly but not the enzyme from leaves) [Leterrier 2012]; peroxynitrite [Leterrier 2012]; S-nitrosoglutathione (70.5% inhibition at 5 mM of the leaf enzyme, 37.3% of the root enzyme) [Leterrier 2012]; GSSG (increasing GSSG concentrations progressively inhibit the enzyme activity, almost complete inhibition at 1 mM) [Niazi 2019]; increasing concentrations of H2O2 hardly affect the enzyme activity [Niazi 2019]; nitrosoglutathione (increasing nitrosoglutathione concentrations progressively inhibit the enzyme activity, complete inhibition at 2 mM) [Niazi 2019]
KM in Arabidopsis thaliana: 0.0044 mM for NADP+ (pH 7.6, 25°C, leaf enzyme) [Leterrier 2012]; 0.042 mM for D-isocitrate (pH 7.6, 25°C, leaf enzyme) [Leterrier 2012]; 0.0616 mM for NADP+ (pH 7.6, 25°C, root enzyme) [Leterrier 2012]; 0.239 mM for D-isocitrate (pH 7.6, 25°C, root enzyme) [Leterrier 2012]; 0.028 mM for NADP+ (wild type enzyme, at pH 7.5 and 25°C) [Niazi 2019]; 0.095 mM for isocitrate (mutant enzyme C3636S, at pH 7.5 and 25°C) [Niazi 2019]; 0.099 mM for isocitrate (wild type enzyme, at pH 7.5 and 25°C) [Niazi 2019]
kcat in Arabidopsis thaliana: 4.31 s-1 for isocitrate (mutant enzyme C3636S, at pH 7.5 and 25°C) [Niazi 2019]; 4.93 s-1 for isocitrate (wild type enzyme, at pH 7.5 and 25°C) [Niazi 2019]; 5.81 s-1 for NADP+ (wild type enzyme, at pH 7.5 and 25°C) [Niazi 2019]
kcat/KM in Arabidopsis thaliana: 45.4 mM-1 s-1 for isocitrate (mutant enzyme C3636S, at pH 7.5 and 25°C) [Niazi 2019]; 49.7 mM-1 s-1 for isocitrate (wild type enzyme, at pH 7.5 and 25°C) [Niazi 2019]
Function in Arabidopsis thaliana: physiological function (cICDH is involved in amino acid synthesis, and plays a role in redox signalling linked to pathogen responses, but cICDH is not required for plant development and primary metabolism in optimal growth conditions) [Mhamdi 2010]; evolution (Arabidopsis thaliana has three NADP-ICDH genes At1g65930, At5g14590, and At1g54340, coding for the proteins NP_176768, NP_196963, and BT025983, respectively, that are located in different subcellular compartments, i.e. cytosol, chloroplasts, mitochondria, and peroxisomes) [Leterrier 2016]
Localisation in Arabidopsis thaliana: cytosol (isozyme cICDH) [Mhamdi 2010]; cytosol [Leterrier 2012, Niazi 2019]; peroxisome [Leterrier 2016]
Source tissue in Arabidopsis thaliana: leaf [Mhamdi 2010, Leterrier 2012, Leterrier 2016, Niazi 2019]; root [Leterrier 2012]
Post-translational modification in Arabidopsis thaliana: glutathionylation (S-glutathionylation of Cys363 is involved in the inhibition of the cytosolic enzyme activity upon nitrosoglutathione treatments) [Niazi 2019]; S-nitrosylation [Niazi 2019]
Variants in Arabidopsis thaliana: introduction of an icdh mutation into the cat2 background, in which increased availability of H2O2 causes perturbed redox homeostasis and induction of stress-related genes. Accumulation of oxidized glutathione and pathogen-related responses are enhanced in double cat2 icdh mutants compared to cat2. Single icdh mutants present constitutive induction of PR genes, enhanced resistance to bacteria in icdh, cat2 and cat2 icdh is quantitatively correlated with PR gene expression. However, the effect of icdh in both Col0 and cat2 backgrounds is not associated with enhanced accumulation of salicylic acid, phenotypes, overview [Mhamdi 2010]; identification of naturally occurring peroxisomal NADP-ICDH (picdh) Arabidopsis mutant lines, designated as picdh-1 (SALK_072422) and picdh-2 (SALK_039193C) carrying a T-DNA insertion in exons 9 and in the 5'UTR, respectively. The mutation results in a lack of the peroxisomal NADP-ICDH in both picdh-1 and picdh-2 plants. There are no significant differences in phenotype between the wild-type (Wt) and the two mutant (picdh-1 and picdh-2) lines. Intrinsic photosynthetic performance is not altered in the different plants with similar maximum C assimilation capacities, light use efficiency, and respiration rates in darkness due to similar growth rates. No differences are found in growth rates, stomatal densities, or leaf mass-area ratios [Leterrier 2016]; C363S (the mutation does not perturb the enzymatic characteristics of the enzyme. However, the mutant is less affected by nitrosoglutathione treatment than the wild type enzyme) [Niazi 2019]
Subunits in Arabidopsis thaliana: homodimer (2 * 48300, His-tagged enzyme, calculated from amino acid sequence) [Niazi 2019]
Molecular weight in Arabidopsis thaliana: 90000 Da (gel filtration) [Niazi 2019]
pH optimum in Arabidopsis thaliana: 7.6 (assay at) [Leterrier 2012]; 8.5 [Niazi 2019]
pH range in Arabidopsis thaliana: 7.5-8.5 (high activity between pH 7.5 and 8.5) [Niazi 2019]
Temperature optimum in Arabidopsis thaliana: 45 °C (root enzyme) [Leterrier 2012]; 60 °C (leaf enzyme) [Leterrier 2012]
Oxidation stability in Arabidopsis thaliana: enzyme activity is affected by oxidative agents like oxidized glutathione and nitrosoglutathione through modifications of conserved Cys residues in the protein [Niazi 2019]
Cloning in Arabidopsis thaliana: isozyme cICDH is encoded by a single gene [Mhamdi 2010]; gene At1g65930 [Leterrier 2012]; gene pICDH, DNA and amino acid sequence determination and analysis, phylogenetic analysis [Leterrier 2016]; expressed in Escherichia coli BL21 cells [Niazi 2019]
Purification in Arabidopsis thaliana: Ni2+-Sepharose column chromatography [Niazi 2019]

Enzyme: EC 1.1.1.42: isocitrate dehydrogenase (NADP+).
Protein in Escherichia coli: studied in [Ramaley 1973, Seelig 1978, Vasquez 1981, Doyle 2001, Chen 1997, Ogawa 2007, Batinic-Haberle 2008]; icd (P08200) [Tsuchiya 2008, Stokke 2007b, Song 2017]
Names used in Escherichia coli: NADP-isocitrate dehydrogenase [Ogawa 2007]; ICDH [Tsuchiya 2008]; isocitrate dehydrogenase [Tsuchiya 2008]; ICD [Batinic-Haberle 2008]; NADP+-dependent isocitrate dehydrogenase [Batinic-Haberle 2008]; EcIDH [Stokke 2007b]; IDH1 [Song 2017]; NADP+-IDH [Song 2017]; NADP+-isocitrate dehydrogenase [Song 2017]
Protein in Mycobacterium tuberculosis: studied in [Plaut 1963]; isoforms ICD-1 and ICD-2 [Banerjee 2005]; icd1 (A5U813), icd-2 (O53611) [Vinekar 2009]; icd-1 (P9WKL1) (gene Rv3339c) [Quartararo 2013]
Names used in Mycobacterium tuberculosis: ICD1 (isoform) [Vinekar 2009]; ICD2 (isoform) [Vinekar 2009]; NADP-specific isocitrate dehydrogenase [Vinekar 2009]; ICDH [Quartararo 2013]; ICDH-1 [Quartararo 2013]
Protein in Haloferax volcanii: icd (Q8X277) (halophilic archaeon) [Camacho 2002]; icd (Q8X277) (recombinant enzyme) [Rodriguez-Arnedo 2005]; studied in [Camacho 1995]; icd (Q8X277) [Madern 2004]
Names used in Haloferax volcanii: ICDH [Camacho 2002]; NADP+-dependent Ds-threo-isocitrate dehydrogenase [Camacho 2002]; NADP+-dependent Ds-threo-isocitrate:NADP+ oxidoreductase [Camacho 2002]; NADP-dependent isocitrate dehydrogenase [Madern 2004]
Protein in Arabidopsis thaliana: gene icdh [Mhamdi 2010]; CICDH (Q9SRZ6) (gene At1g65930) [Leterrier 2012]; ICDH (Q9SLK0) [Leterrier 2016]; CICDH (Q9SRZ6) (ecotype Columbia-0) [Niazi 2019]
Names used in Arabidopsis thaliana: cICDH [Mhamdi 2010, Niazi 2019]; cytosolic NADP-dependent isocitrate dehydrogenase [Mhamdi 2010]; NADP-dependent isocitrate dehydrogenase [Leterrier 2012, Niazi 2019]; NADP-ICDH [Leterrier 2012, Leterrier 2016, Niazi 2019]; NADP-isocitrate dehydrogenase [Leterrier 2012, Leterrier 2016]

References:
[Plaut 1963] Plaut, G.W.E. Isocitrate dehydrogenase (1963), The Enzymes, 2nd Ed. (Boyer, P. D. , Lardy, H. , Myrbäck, K. , eds. ), 7, 105-126.
[Ramaley 1973] Ramaley, R.F.; Hudock, M.O. Purification and properties of isocitrate dehydrogenase (NADP) from Thermus aquaticus YT-1, Bacillus subtilis-168 and Chlamydomonas reinhardti-Y-2 (1973), Biochim. Biophys. Acta, 315, 22-36.
[Seelig 1978] Seelig, G.F.; Colman, R.F. Characterization of the physicochemical and catalytic properties of human heart NADP-dependent isocitrate dehydrogenase (1978), Arch. Biochem. Biophys., 188, 394-409.
[Vasquez 1981] Vasquez, B.; Reeves, H.C. NADP-specific isocitrate dehydrogenase from Escherichia coli. V. Multiple forms of the enzyme (1981), Biochim. Biophys. Acta, 660, 16-22.
[Doyle 2001] Doyle, S.A.; Beernink, B.T.; Koshland, Jr., D.E. Structural basis for a change in substrate specificity: crystal structur of S113E isocitrate dehydrogenase in a complex with isopropylmalate, Mg2+, and NAPD (2001), Biochemistry, 40, 4234-4241.
[Chen 1997] Chen, R.; Greer, A.F.; Dean, A.M. Structural constrains in protein engineering. The coenzyme specificity of Escherichia coli isocitrate dehydrogenase (1997), Eur. J. Biochem., 250, 578-582.
[Camacho 2002] Camacho, M.; Rodriguez-Arnedo, A.; Bonete, M.J. NADP-dependent isocitrate dehydrogenase from the halophilic archaeon Haloferax volcanii: cloning, sequence determination and overexpression in Escherichia coli (2002), FEMS Microbiol. Lett., 209, 155-160.
[Banerjee 2005] Banerjee, S.; Nandyala, A.; Podili, R.; Katoch, V.M.; Hasnain, S.E. Comparison of Mycobacterium tuberculosis isocitrate dehydrogenases (ICD-1 and ICD-2) reveals differences in coenzyme affinity, oligomeric state, pH tolerance and phylogenetic affiliation (2005), BMC Biochem., 6, 20.
[Rodriguez-Arnedo 2005] Rodriguez-Arnedo, A.; Camacho, M.; Llorca, F.; Bonete, M.J. Complete reversal of coenzyme specificity of isocitrate dehydrogenase from Haloferax volcanii (2005), Protein J., 24, 259-266.
[Ogawa 2007] Ogawa, T.; Murakami, K.; Mori, H.; Ishii, N.; Tomita, M.; Yoshin, M. Role of phosphoenolpyruvate in the NADP-isocitrate dehydrogenase and isocitrate lyase reaction in Escherichia coli (2007), J. Bacteriol., 189, 1176-1178.
[Tsuchiya 2008] Tsuchiya, D.; Shimizu, N.; Tomita, M. Versatile architecture of a bacterial aconitase B and its catalytic performance in the sequential reaction coupled with isocitrate dehydrogenase (2008), Biochim. Biophys. Acta, 1784, 1847-1856.
[Batinic-Haberle 2008] Batinic-Haberle, I.; Benov, L.T. An SOD mimic protects NADP+-dependent isocitrate dehydrogenase against oxidative inactivation (2008), Free Radic. Res., 42, 618-624.
[Vinekar 2009] Vinekar, R.; Ghosh, I. Determination of phosphorylation sites for NADP-specific isocitrate dehydrogenase from Mycobacterium tuberculosis (2009), J. Biomol. Struct. Dyn., 26, 741-754.
[Mhamdi 2010] Mhamdi, A.; Mauve, C.; Gouia, H.; Saindrenan, P.; Hodges, M.; Noctor, G. Cytosolic NADP-dependent isocitrate dehydrogenase contributes to redox homeostasis and the regulation of pathogen responses in Arabidopsis leaves (2010), Plant Cell Environ., 33, 1112-1123.
[Camacho 1995] Camacho, M.L.; Brown, R.A.; Bonete, M.J.; Danson, M.J.; Hough, D.W. Isocitrate dehydrogenases from Haloferax volcanii and Sulfolobus solfataricus: enzyme purification, characterisation and N-terminal sequence (1995), FEMS Microbiol. Lett., 134, 85-90.
[Quartararo 2013] Quartararo, C.E.; Hazra, S.; Hadi, T.; Blanchard, J.S. Structural, kinetic and chemical mechanism of isocitrate dehydrogenase-1 from Mycobacterium tuberculosis (2013), Biochemistry, 52, 1765-1775.
[Leterrier 2012] Leterrier, M.; Barroso, J.; Palma, J.; Corpas, F. Cytosolic NADP-isocitrate dehydrogenase in Arabidopsis leaves and roots (2012), Biol. Plant., 56, 705-710.
[Stokke 2007b] Stokke, R.; Karlstroem, M.; Yang, N.; Leiros, I.; Ladenstein, R.; Birkeland, N.K.; Steen, I.H. Thermal stability of isocitrate dehydrogenase from Archaeoglobus fulgidus studied by crystal structure analysis and engineering of chimers (2007), Extremophiles, 11, 481-493.
[Madern 2004] Madern, D.; Camacho, M.; Rodríguez-Arnedo, A.; Bonete, M.J.; Zaccai, G. Salt-dependent studies of NADP-dependent isocitrate dehydrogenase from the halophilic archaeon Haloferax volcanii (2004), Extremophiles, 8, 377-384.
[Leterrier 2016] Leterrier, M.; Barroso, J.B.; Valderrama, R.; Begara-Morales, J.C.; Sanchez-Calvo, B.; Chaki, M.; Luque, F.; Vinegla, B.; Palma, J.M.; Corpas, F.J. Peroxisomal NADP-isocitrate dehydrogenase is required for Arabidopsis stomatal movement (2016), Protoplasma, 253, 403-415.
[Niazi 2019] Niazi, A.; Bariat, L.; Riondet, C.; Carapito, C.; Mhamdi, A.; Noctor, G.; Reichheld, J. Cytosolic isocitrate dehydrogenase from Arabidopsis thaliana is regulated by glutathionylation (2019), Antioxidants (Basel), 8, 16 .
[Song 2017] Song, P.; Li, S.; Wu, Y.; Lv, C.; Wang, P.; Zhu, G. Point mutation (R153H or R153C) in Escherichia coli isocitrate dehydrogenase Biochemical characterization and functional implication (2017), J. Basic Microbiol., 57, 41-49 .